ID2 (inhibitor of DNA binding 2)
Homo sapiens, CollecTRI2

Regulator class: DNA-binding transcription factor
Content: signed links from curated resources and from text mining of abstracts (ExTRI2); counts in brackets are statements of an increase or a decrease

Activated targets (48):
- SLC6A3 (solute carrier family 6 member 3): ExTRI2; PMID 23264561
- FSHR (follicle stimulating hormone receptor): ExTRI2, GEREDB, NTNU Curated (3 up, 7 down); PMID 19423764, 19059411, 18325989
- KDR (kinase insert domain receptor): ExTRI2 (2 up, 0 down); PMID 28394259
- BCL2L1 (BCL2 like 1): ExTRI2 (2 up, 0 down); PMID 23403953, 19884494
- PPARG (peroxisome proliferator activated receptor gamma): ExTRI2 (2 up, 0 down); PMID 18562627
- FSHB (follicle stimulating hormone subunit beta): ExTRI2 (3 up, 0 down); PMID 20463050, 30715256
- GSK3B (glycogen synthase kinase 3 beta): ExTRI2; PMID 20018178
- CDH5 (cadherin 5): ExTRI2, GEREDB; PMID 19043732
- CTNNB1 (catenin beta 1): ExTRI2 (2 up, 0 down); PMID 20018178, 35114275, 15492237
- FOXO1 (forkhead box O1): ExTRI2; PMID 25691468
- SDC1 (syndecan 1): ExTRI2; PMID 14612502
- LHCGR (luteinizing hormone/choriogonadotropin receptor): ExTRI2 (3 up, 0 down); PMID 18325989
- NPPA (natriuretic peptide A): ExTRI2; PMID 16556596
- IL7R (interleukin 7 receptor): ExTRI2; PMID 28912776
- FOXP1 (forkhead box P1): ExTRI2; PMID 25691468
- IL4 (interleukin 4): ExTRI2; PMID 12532109
- ACTA1 (actin alpha 1, skeletal muscle): ExTRI2 (2 up, 3 down); PMID 23320068, 31803053
- CDKN2A (cyclin dependent kinase inhibitor 2A): TFactS; PMID 17639499
- KLRB1 (killer cell lectin like receptor B1): ExTRI2; PMID 28912776
- NEUROG2 (neurogenin 2): ExTRI2 (2 up, 0 down); PMID 31145898
- BAX (BCL2 associated X, apoptosis regulator): ExTRI2; PMID 9710627
- IL33R (interleukin 33 receptor): ExTRI2; PMID 31201238
- EPAS1 (endothelial PAS domain protein 1): ExTRI2; PMID 26735018
- CCR2 (C-C motif chemokine receptor 2): ExTRI2; PMID 31201238
- ITGAE (integrin subunit alpha E): ExTRI2; PMID 21587207
- NFE2L2 (NFE2 like bZIP transcription factor 2): ExTRI2 (2 up, 0 down); PMID 29753724
- IL1B (interleukin 1 beta): ExTRI2; PMID 26768262
- ASCL1 (achaete-scute family bHLH transcription factor 1): ExTRI2; PMID 19109490
- VIM (vimentin): ExTRI2 (4 up, 0 down); PMID 27807072, 27364596, 35114275
- NFIL3 (nuclear factor, interleukin 3 regulated): ExTRI2; PMID 19749763
- CCND1 (cyclin D1): ExTRI2, GEREDB (7 up, 1 down); PMID 19587095, 22835384, 18806828, 17559421, 12965216, 8649364
- HNF4A (hepatocyte nuclear factor 4 alpha): ExTRI2; PMID 10915743
- CSN2 (casein beta): ExTRI2; PMID 16772532
- KLRG1 (killer cell lectin like receptor G1): ExTRI2; PMID 31201238
- NOTCH3 (notch receptor 3): ExTRI2 (4 up, 0 down); PMID 30119050
- TF (transferrin): ExTRI2, NTNU Curated (2 up, 0 down); PMID 11316735
- STAT3 (signal transducer and activator of transcription 3): ExTRI2; PMID 27492138
- CD44 (CD44 molecule (IN blood group)): ExTRI2 (2 up, 0 down); PMID 29096401
- SNAI1 (snail family transcriptional repressor 1): ExTRI2, TRRUST (5 up, 1 down); PMID 22551584, 31004656, 23878399, 27364596, 35114275
- BMP7 (bone morphogenetic protein 7): ExTRI2 (2 up, 0 down); PMID 17127702, 16120655
- CXCR6 (C-X-C motif chemokine receptor 6): ExTRI2; PMID 19884494
- GATA3 (GATA binding protein 3): ExTRI2; PMID 31201238
- CDH2 (cadherin 2): ExTRI2 (4 up, 1 down); PMID 27364596, 27807072, 35114275, 36274350
- RELA (RELA proto-oncogene, NF-kB subunit): ExTRI2; PMID 29609268
- STAR (steroidogenic acute regulatory protein): ExTRI2; PMID 18325989
- MNDA (myeloid cell nuclear differentiation antigen): ExTRI2; PMID 16556596
- ZBTB16 (zinc finger and BTB domain containing 16): ExTRI2 (2 up, 0 down); PMID 24244015, 28912776
- BCL2 (BCL2 apoptosis regulator): ExTRI2 (3 up, 0 down); PMID 23403953, 18322822, 19884494

Repressed targets (81):
- AICDA (activation induced cytidine deaminase): ExTRI2, GEREDB (1 up, 2 down); PMID 14581609, 18197815, 15561888, 18056403
- ALPL (alkaline phosphatase, biomineralization associated): NTNU Curated; PMID 18287524
- ALPP (alkaline phosphatase, placental): ExTRI2; PMID 18287524
- BCL2L11 (BCL2 like 11): ExTRI2 (0 up, 2 down); PMID 20565746, 18806828, 22745378
- BGLAP (bone gamma-carboxyglutamate protein): ExTRI2, GEREDB, NTNU Curated (0 up, 3 down); PMID 18287524
- BMAL1 (basic helix-loop-helix ARNT like 1): ExTRI2, NTNU Curated (0 up, 4 down); PMID 20861012, 24320178
- CAV3 (caveolin 3): ExTRI2 (2 up, 1 down); PMID 10835421
- CCNA2 (cyclin A2): ExTRI2, NTNU Curated (0 up, 2 down); PMID 10891368
- CD19 (CD19 molecule): ExTRI2 (0 up, 2 down); PMID 23878399
- CDH1 (cadherin 1): ExTRI2, GEREDB (3 up, 8 down); PMID 19257909, 16651410, 27807072, 27364596, 26175937, 35114275, 24971018, 19477940
- CDKN1A (cyclin dependent kinase inhibitor 1A): ExTRI2, TFactS (2 up, 11 down); PMID 17639499, 16428453, 21900881, 16311606, 37497010, 11706002, 26110849, 18806828 and 1 more
- CDKN1B (cyclin dependent kinase inhibitor 1B): ExTRI2 (2 up, 2 down); PMID 28543546, 19451188, 15831462
- CDKN1C (cyclin dependent kinase inhibitor 1C): ExTRI2, NTNU Curated (0 up, 2 down); PMID 16705184
- CDKN2B (cyclin dependent kinase inhibitor 2B): ExTRI2 (0 up, 4 down); PMID 19368689, 19451188
- CKM (creatine kinase, M-type): ExTRI2; PMID 9016574
- CLOCK (clock circadian regulator): ExTRI2, NTNU Curated (1 up, 4 down); PMID 20861012, 24320178, 19740747
- COL1A2 (collagen type I alpha 2 chain): ExTRI2, TFactS (0 up, 2 down); PMID 16126788
- CSH1 (chorionic somatomammotropin hormone 1): ExTRI2, GEREDB (0 up, 3 down); PMID 20876741, 21710638
- DCTN6 (dynactin subunit 6): ExTRI2; PMID 19451188
- EOMES (eomesodermin): ExTRI2; PMID 23536629
- EPOR (erythropoietin receptor): ExTRI2; PMID 25051963
- FAS (Fas cell surface death receptor): NTNU Curated; PMID 10585876
- FASN (fatty acid synthase): ExTRI2 (0 up, 2 down); PMID 10585876
- FOXP3 (forkhead box P3): ExTRI2; PMID 30413714
- GAP43 (growth associated protein 43): ExTRI2, NTNU Curated (0 up, 2 down); PMID 8703010
- GATA1 (GATA binding protein 1): ExTRI2; PMID 25051963
- GFAP (glial fibrillary acidic protein): ExTRI2; PMID 22380883
- GHRL (ghrelin and obestatin prepropeptide): ExTRI2; PMID 34985199
- HES1 (hes family bHLH transcription factor 1): ExTRI2, GOA, Pavlidis2021 (1 up, 3 down); PMID 17681138, 19109490
- HEY1 (hes related family bHLH transcription factor with YRPW motif 1): ExTRI2; PMID 24425046
- HIF1A (hypoxia inducible factor 1 subunit alpha): ExTRI2 (1 up, 2 down); PMID 27385728, 35775482, 18281534
- ID1 (inhibitor of DNA binding 1): ExTRI2, GEREDB; PMID 18325989
- ID3 (inhibitor of DNA binding 3): ExTRI2; PMID 18325989
- ID4 (inhibitor of DNA binding 4): ExTRI2; PMID 18325989
- IFNG (interferon gamma): ExTRI2 (0 up, 2 down); PMID 32002568, 12532109
- IGHE (immunoglobulin heavy constant epsilon): ExTRI2 (0 up, 4 down); PMID 12483209
- IL10 (interleukin 10): ExTRI2, CytReg (1 up, 3 down); PMID 24723679
- IRF3 (interferon regulatory factor 3): ExTRI2 (1 up, 1 down); PMID 34982578
- IRX3 (iroquois homeobox 3): ExTRI2; PMID 29463648
- IRX5 (iroquois homeobox 5): ExTRI2 (0 up, 3 down); PMID 29463648, 30984807
- ITGB4 (integrin subunit beta 4): ExTRI2; PMID 23878399
- KCNA4 (potassium voltage-gated channel subfamily A member 4): ExTRI2; PMID 12590144
- KLF1 (KLF transcription factor 1): ExTRI2; PMID 25051963
- LIPE (lipase E, hormone sensitive type): ExTRI2; PMID 16234270
- ME2 (malic enzyme 2): ExTRI2; PMID 7769987
- MMP2 (matrix metallopeptidase 2): ExTRI2 (3 up, 2 down); PMID 35705978, 17559421, 36274350, 35114275, 31803053
- MMP9 (matrix metallopeptidase 9): ExTRI2 (1 up, 3 down); PMID 27364596, 17559421, 36274350, 17639499, 14612502, 35114275
- MPZ (myelin protein zero): ExTRI2; PMID 18456662
- MXD1 (MAX dimerization protein 1): ExTRI2 (0 up, 2 down); PMID 26163528
- MYC (MYC proto-oncogene, bHLH transcription factor): ExTRI2, NTNU Curated (0 up, 7 down); PMID 16776654, 19289167, 24573694, 23341364
- MYOD1 (myogenic differentiation 1): ExTRI2, GOA (0 up, 3 down); PMID 19609365, 21041476
- NFATC1 (nuclear factor of activated T cells 1): ExTRI2 (0 up, 2 down); PMID 16322470, 25249312
- NRP1 (neuropilin 1): ExTRI2; PMID 26880074
- NTRK2 (neurotrophic receptor tyrosine kinase 2): ExTRI2; PMID 15024057
- OLIG2 (oligodendrocyte transcription factor 2): ExTRI2; PMID 22074360
- OSCAR (osteoclast associated Ig-like receptor): ExTRI2, NTNU Curated (0 up, 2 down); PMID 16322470
- PAX5 (paired box 5): ExTRI2; PMID 17867590
- PAX6 (paired box 6): ExTRI2; PMID 31311463
- PDCD1 (programmed cell death 1): ExTRI2; PMID 26880074
- PER1 (period circadian regulator 1): ExTRI2, NTNU Curated (0 up, 4 down); PMID 24320178, 20861012
- POMC (proopiomelanocortin): GEREDB; PMID 8455616
- RB1 (RB transcriptional corepressor 1): ExTRI2; PMID 12670915
- RBL1 (RB transcriptional corepressor like 1): ExTRI2; PMID 15492237
- RBL2 (RB transcriptional corepressor like 2): ExTRI2; PMID 15492237
- SEMA3F (semaphorin 3F): ExTRI2, NTNU Curated (1 up, 5 down); PMID 20388805
- SMAD7 (SMAD family member 7): ExTRI2 (0 up, 2 down); PMID 21985998
- SNAI2 (snail family transcriptional repressor 2): ExTRI2 (1 up, 1 down); PMID 35114275, 17639499
- SNORD72 (small nucleolar RNA, C/D box 72): ExTRI2; PMID 32160589
- SOCS3 (suppressor of cytokine signaling 3): ExTRI2; PMID 26795246, 22745378
- SOX9 (SRY-box transcription factor 9): ExTRI2; PMID 19175360
- SPI1 (Spi-1 proto-oncogene): ExTRI2 (0 up, 2 down); PMID 15616565, 16567955
- TBX21 (T-box transcription factor 21): ExTRI2 (1 up, 1 down); PMID 23536629, 26880074
- TCF3 (transcription factor 3): ExTRI2, GOA (0 up, 4 down); PMID 18523151, 15663361, 23536629, 17867590
- TCF7 (transcription factor 7): ExTRI2 (0 up, 3 down); PMID 23536629, 33857289
- TGFBR2 (transforming growth factor beta receptor 2): ExTRI2; PMID 36166408
- TNF (tumor necrosis factor): ExTRI2 (1 up, 1 down); PMID 27678219, 26768262
- TWIST1 (twist family bHLH transcription factor 1): ExTRI2 (0 up, 2 down); PMID 25661109, 31004656, 31539631
- VEGFA (vascular endothelial growth factor A): ExTRI2 (2 up, 2 down); PMID 15831462, 18281534, 19260835, 27492138
- VHL (von Hippel-Lindau tumor suppressor): ExTRI2; PMID 26735018
- WNT2B (Wnt family member 2B): ExTRI2; PMID 19360354
- ZEB1 (zinc finger E-box binding homeobox 1): ExTRI2; PMID 17615296

Targets with no sign in the literature, given a positive sign by the database's default rules (15):
- ABL1 (ABL proto-oncogene 1, non-receptor tyrosine kinase): ExTRI2; PMID 25661109
- AVP (arginine vasopressin): ExTRI2; PMID 19217292
- BCL11B (BCL11 transcription factor B): ExTRI2; PMID 25964371
- CACNA1C (calcium voltage-gated channel subunit alpha1 C): ExTRI2; PMID 33808082
- CACNA1H (calcium voltage-gated channel subunit alpha1 H): ExTRI2; PMID 33808082
- CD8A (CD8 subunit alpha): NTNU Curated; PMID 17086188
- IL22 (interleukin 22): ExTRI2; PMID 25902484
- IRF8 (interferon regulatory factor 8): ExTRI2; PMID 31406377
- IRS1 (insulin receptor substrate 1): ExTRI2; PMID 27144179
- MMP1 (matrix metallopeptidase 1): ExTRI2; PMID 33783641
- NANOG (Nanog homeobox): ExTRI2; PMID 37196908
- SOX2 (SRY-box transcription factor 2): ExTRI2; PMID 37196908
- SREBF1 (sterol regulatory element binding transcription factor 1): ExTRI2; PMID 16234270
- TERT (telomerase reverse transcriptase): TRRUST; PMID 14611815
- TIMP1 (TIMP metallopeptidase inhibitor 1): ExTRI2; PMID 35114275
